Reaction: H2O + 2,3-Dimethoxy-5-methyl-1,4-benzoquinone + 4-Hydroxybenzyladenine <-> Adenine + 4-Hydroxybenzaldehyde + Reduced acceptor (SABIO-RK)
MetaNetX Reaction: MNXR132835

Zea mays: cytokinin dehydrogenase (EC 1.5.99.12), CKX1 (Q9T0N8). Source: Catalytic reaction of cytokinin dehydrogenase: preference fro quinones as electron acceptors (PMID 14965342).
  - 4-Hydroxybenzyladenine + H2O + 2,3-Dimethoxy-5-methyl-1,4-benzoquinone => Reduced acceptor + 4-Hydroxybenzaldehyde + Adenine; rate law Ternary Complex Mechanism; recombinant; pH 6.5, 37 °C; concentration(2,3-Dimethoxy-5-methyl-1,4-benzoquinone) 0.0005 M, concentration(unknown compound) 4.5e-09 to 7.3e-07 M, kcat 0.8 s^-1, concentration(4-Hydroxybenzyladenine) 0.00015 M